Pathway figure: Metabolic fate of orally consumed deuterium-labelled choline
Paper: The Shuttling of Methyl Groups Between Folate and Choline Pathways. Jonathan Bortz, et al. Nutrients. 2025 Aug;17(15). PMC12348172, F2
Possible Homo sapiens genes, matched automatically to the figure's text: MTHFR, CHDH, PEMT, GNMT

Caption: Metabolic fate of orally consumed deuterium-labelled choline. The methyl groups of choline are marked with different colors. The d-9-choline tracer contained three deuterium-labelled methyl groups. After irreversible oxidation of choline to betaine by choline dehydrogenase (CHDH) and betaine aldehyde dehydrogenases (BADH), one of the three labelled methyl groups is used to convert homocysteine to methionine and appears in the S-adenosylmethionine molecule. The second labelled methyl group (now on dimethylglycine) is traced in 5,10-methylene-tetrahydrofolate. The third methyl group of choline is channeled via sarcosine and then transferred to tetrahydrofolate, which is traced in 5,10-methylene-tetrahydrofolate. Thus, each choline molecule that is oxidized to betaine contributes three methyl groups to the methyl reservoir. The synthesis of phosphatidylcholine from phosphatidylethanolamine via phosphatidylethanolamine methyltransferase (PEMT) utilizes three methyl groups from the methylation pool. Also, it generates S-adenosylhomocysteine, which feeds back into the homocysteine remethylation pathway
